Organism: Oleidesulfovibrio alaskensis (strain ATCC BAA-1058 / DSM 17464 / G20) (Desulfovibrio alaskensis)

Sub-pathway: AMP from IMP
Step 1 of 2: Adenylosuccinate synthetase, gene purA (Dde_0176), UniProt Q317B9, EC 6.3.4.4
  IMP + L-aspartate + GTP = N(6)-(1,2-dicarboxyethyl)-AMP + GDP + phosphate + 2 H(+) [RHEA:15753]
  Cofactors: Mg(2+)
  Location: Cytoplasm
  Evidence for the pathway: by sequence model

Pathway: AMP biosynthesis via de novo pathway (purine metabolism) in Oleidesulfovibrio alaskensis (strain ATCC BAA-1058 / DSM 17464 / G20) (Desulfovibrio alaskensis).
